# Ceftolozane Drug Metabolism (PW132550)

Organism: Homo sapiens
Category: Metabolic

## Proteins
Solute carrier organic anion transporter family member 1B1 (SLCO1B1, Q9Y6L6)

## Compounds and other labels in the diagram
Liver

## Description
Ceftolozane is a drug that is not metabolized by the human body as determined by current research and biotransformer analysis. Ceftolozane passes through the liver and is then excreted from the body mainly through the kidney.

## References
PMID 29126136